SUCLG1
Type: protein
Organism: Homo sapiens
Identifier: P53597
Protein name: Succinate--CoA ligase [ADP/GDP-forming] subunit alpha, mitochondrial

Targets:
- SUCLG1 is a component of Succinyl-CoA ATP variant (complex). PMID 32627745
- SUCLG1 is a component of Succinyl-CoA GTP variant (complex). PMID 32627745